MNXR130687: tyrosinase

Reaction: 2 1-[1-Hydroxy-2-(propan-2-ylamino)ethyl]-3,4-dioxocyclohexa-1,5-diene + 2 H2O = 2 L-isoprenaline + O2
Mass and charge balanced.
EC numbers: 1.14.18.1 (tyrosinase)

The same reaction in each source database:
- SABIO-RK 11659: O2 + 2 L-Isoproterenol = 2 H2O + 2 1-[1-Hydroxy-2-(propan-2-ylamino)ethyl]-3,4-dioxocyclohexa-1,5-diene
